One subsystem of OptFlux repository model iNJ661m, a genome-scale metabolic model of Mycobacterium tuberculosis H37Rv: 49 reactions and 59 genes.

- Adenosine + H2O + H => Inosine + Ammonium in the cytoplasm. Adenosine deaminase (EC 3.5.4.4), encoded by add.
- H2O + Inosine => Hypoxanthine + D-Ribose in the cytoplasm. Inosine hydrolase (EC 3.2.2.1, 3.2.2.2, 3.2.2.8), encoded by iunH.
- Hypoxanthine + 5-Phospho-alpha-D-ribose-1-diphosphate => IMP + Diphosphate in the cytoplasm. hypoxanthine phosphoribosyltransferase Hypoxanthine (EC 2.4.2.8), encoded by hpt.
- L-Aspartate + GTP + IMP => N6-1-2-Dicarboxyethyl-AMP + GDP + 2 H + Phosphate in the cytoplasm. adenylosuccinate synthase (EC 6.3.4.4), encoded by purA.
- N6-1-2-Dicarboxyethyl-AMP <=> AMP + Fumarate in the cytoplasm. adenylsuccinate lyase (EC 4.3.2.2), encoded by purB or purB or purB or purB.
- S-2-5-Amino-1-5-phospho-D-ribosyl-imidazole-4-carboxamidosuccinate <=> 5-Amino-1-5-Phospho-D-ribosyl-imidazole-4-carboxamide + Fumarate in the cytoplasm. adenylosuccinate lyase (EC 4.3.2.2), encoded by purB or purB or purB or purB.
- 10-Formyltetrahydrofolate + 5-Amino-1-5-Phospho-D-ribosyl-imidazole-4-carboxamide <=> 5-Formamido-1-5-phospho-D-ribosyl-imidazole-4-carboxamide + 5-6-7-8-Tetrahydrofolate in the cytoplasm. phosphoribosylaminoimidazolecarboxamide formyltransferase (EC 2.1.2.3), encoded by purH.
- 5-Amino-1-5-Phospho-D-ribosyl-imidazole-4-carboxamide + ATP + Formate <=> ADP + 5-Formamido-1-5-phospho-D-ribosyl-imidazole-4-carboxamide + Phosphate in the cytoplasm. phosphoribosylaminoimidazolecarboxamide formyltransferase 2 (EC 6.3.4.23), no gene assigned.
- H2O + IMP <=> 5-Formamido-1-5-phospho-D-ribosyl-imidazole-4-carboxamide in the cytoplasm. IMP cyclohydrolase (EC 2.1.2.3, 3.5.4.10), encoded by purH.
- 10-Formyltetrahydrofolate + N1-5-Phospho-D-ribosyl-glycinamide <=> N2-Formyl-N1-5-phospho-D-ribosyl-glycinamide + H + 5-6-7-8-Tetrahydrofolate in the cytoplasm. phosphoribosylglycinamide formyltransferase (EC 2.1.2.2), encoded by purN or purT.
- ATP + N2-Formyl-N1-5-phospho-D-ribosyl-glycinamide + L-Glutamine + H2O => ADP + 2-Formamido-N1-5-phospho-D-ribosyl-acetamidine + L-Glutamate + H + Phosphate in the cytoplasm. phosphoribosylformylglycinamidine synthase (EC 6.3.5.3), encoded by purQ and purL.
- ATP + 2-Formamido-N1-5-phospho-D-ribosyl-acetamidine => ADP + 5-amino-1-5-phospho-D-ribosyl-imidazole + 2 H + Phosphate in the cytoplasm. phosphoribosylaminoimidazole synthase (EC 6.3.3.1), encoded by purM.
- 5-amino-1-5-phospho-D-ribosyl-imidazole + CO2 <=> 5-amino-1-5-phospho-D-ribosyl-imidazole-4-carboxylate + H in the cytoplasm. phosphoribosylaminoimidazole carboxylase (EC 4.1.1.21), encoded by (pmmA and purK) or (purE and purK).
- 5-amino-1-5-phospho-D-ribosyl-imidazole-4-carboxylate + L-Aspartate + ATP <=> S-2-5-Amino-1-5-phospho-D-ribosyl-imidazole-4-carboxamidosuccinate + ADP + H + Phosphate in the cytoplasm. phosphoribosylaminoimidazolesuccinocarboxamide synthase, encoded by purC.
- H2O + IMP + Nicotinamide-adenine-dinucleotide => H + Nicotinamide-adenine-dinucleotide-reduced + Xanthosine-5-phosphate in the cytoplasm. IMP dehydrogenase (EC 1.1.1.205), encoded by guaB1 and guaB3 and guaB2.
- ATP + L-Glutamine + H2O + Xanthosine-5-phosphate => AMP + L-Glutamate + GMP + 2 H + Diphosphate in the cytoplasm. GMP synthase (EC 6.3.5.2), encoded by guaA.
- ATP + GMP <=> ADP + GDP in the cytoplasm. guanylate kinase GMPATP (EC 2.7.4.8), encoded by gmk.
- Inosine + Phosphate <=> Hypoxanthine + alpha-D-Ribose-1-phosphate in the cytoplasm. purine nucleoside phosphorylase Inosine (EC 2.4.2.1, 2.4.2.15), encoded by deoD.
- Deoxyinosine + Phosphate <=> 2-Deoxy-D-ribose-1-phosphate + Hypoxanthine in the cytoplasm. purine nucleoside phosphorylase Deoxyinosine (EC 2.4.2.1, 2.4.2.4), encoded by deoD.
- Deoxyadenosine + Phosphate <=> 2-Deoxy-D-ribose-1-phosphate + Adenine in the cytoplasm. purine nucleoside phosphorylase Deoxyadenosine (EC 2.4.2.1), encoded by deoD.
- Deoxyguanosine + Phosphate <=> 2-Deoxy-D-ribose-1-phosphate + Guanine in the cytoplasm. purine nucleoside phosphorylase Deoxyguanosine (EC 2.4.2.1, 2.4.2.4), encoded by deoD.
- Phosphate + Thymidine <=> 2-Deoxy-D-ribose-1-phosphate + Thymine in the cytoplasm. thymidine phosphorylase (EC 2.4.2.2, 2.4.2.4), encoded by deoA.
- Guanosine + Phosphate <=> Guanine + alpha-D-Ribose-1-phosphate in the cytoplasm. purine nucleoside phosphorylase Guanosine (EC 2.4.2.1, 2.4.2.15), encoded by deoD.
- Adenosine + Phosphate <=> Adenine + alpha-D-Ribose-1-phosphate in the cytoplasm. purine nucleoside phosphorylase Adenosine (EC 2.4.2.1), encoded by deoD.
- Adenine + 5-Phospho-alpha-D-ribose-1-diphosphate => AMP + Diphosphate in the cytoplasm. adenine phosphoribosyltransferase (EC 2.4.2.7, 2.4.2.8), encoded by apt.
- Phosphate + Xanthosine <=> alpha-D-Ribose-1-phosphate + Xanthine in the cytoplasm. purine nucleoside phosphorylase Xanthosine (EC 2.4.2.-, 2.4.2.1), encoded by deoD.
- AMP + ATP <=> 2 ADP in the cytoplasm. adenylate kinase (EC 2.7.4.3), encoded by adk.
- ATP => cAMP + Diphosphate in the cytoplasm. adenylate cyclase (EC 4.6.1.1), encoded by ((Rv1318c and Rv1319c and Rv1320c) or cya or Rv1647 or Rv1264) or Rv2435c.
- cAMP + H2O => AMP + H in the cytoplasm. 3 5 cyclic nucleotide phosphodiesterase (EC 3.1.4.17, 3.1.4.53), encoded by Rv0805.
- ADP [cytoplasm] + 4 H [extracellular] + Phosphate [cytoplasm] <=> ATP [cytoplasm] + H2O [cytoplasm] + 3 H [cytoplasm]. ATP synthase four protons for one ATP (EC 3.6.3.14), encoded by atpB and atpE and atpF and atpH and atpA and atpG and atpD and atpC.
- 2 Ferrocytochrome-c + 0.5 O2 => 2 Ferricytochrome-c + H2O in the cytoplasm. cytochrome c oxidase 2 protons, encoded by Rv1451 and ctaE and ctaC and ctaD.
- ATP + dGMP <=> ADP + dGDP in the cytoplasm. deoxyguanylate kinase dGMPATP (EC 2.7.4.12, 2.7.4.13, 2.7.4.8), encoded by gmk.
- L-Glutamine + H2O + 5-Phospho-alpha-D-ribose-1-diphosphate => L-Glutamate + Diphosphate + 5-Phospho-beta-D-ribosylamine in the cytoplasm. glutamine phosphoribosyldiphosphate amidotransferase (EC 2.4.2.14), encoded by hisH or purF.
- ATP + Glycine + 5-Phospho-beta-D-ribosylamine <=> ADP + N1-5-Phospho-D-ribosyl-glycinamide + H + Phosphate in the cytoplasm. phosphoribosylglycinamide synthase (EC 6.3.4.13), encoded by purD.
- ATP + GTP => AMP + Guanosine-3-diphosphate-5-triphosphate + H in the cytoplasm. GTP diphosphokinase (EC 2.7.6.5), encoded by relA.
- GTP + 2 H2O => GMP + 2 H + 2 Phosphate in the cytoplasm. GTP diphosphohydrolase (EC 3.6.1.5), encoded by relA.
- GTP => 3-5-Cyclic-GMP + Diphosphate in the cytoplasm. guanylate cyclase (EC 4.6.1.1, 4.6.1.2), encoded by Rv2435c.
- 3-5-Cyclic-GMP + H2O => GMP + H in the cytoplasm. 3 5 cyclic nucleotide phosphodiesterase (EC 3.1.4.17, 3.1.4.35), encoded by Rv0805.
- dGTP + H2O => Deoxyguanosine + Inorganic-triphosphate in the cytoplasm. Nucleoside triphosphate tripolyhydrolase (EC 3.1.5.1), encoded by dgt.
- AMP + Inorganic-triphosphate <=> ADP + Diphosphate in the cytoplasm. adenylate kinase Inorganic triphosphate (EC 2.7.4.3), encoded by adk.
- GTP + H2O => Guanosine + Inorganic-triphosphate in the cytoplasm. Nucleoside triphosphate tripolyhydrolase, encoded by dgt.
- ATP + Diphosphate => ADP + Inorganic-triphosphate in the cytoplasm. polyphosphate kinase, encoded by ppk1.
- ADP + Reduced-thioredoxin => dADP + H2O + Oxidized-thioredoxin in the cytoplasm. ribonucleoside diphosphate reductase ADP (EC 1.17.4.1), encoded by nrdZ and nrdF1.
- GDP + Reduced-thioredoxin => dGDP + H2O + Oxidized-thioredoxin in the cytoplasm. ribonucleoside diphosphate reductase GDP (EC 1.17.4.1), encoded by (nrdF2 and nrdE) or (nrdF2 and nrdE).
- CDP + Reduced-thioredoxin => dCDP + H2O + Oxidized-thioredoxin in the cytoplasm. ribonucleoside diphosphate reductase CDP (EC 1.17.4.1), encoded by (nrdF2 and nrdE) or (nrdF2 and nrdE).
- Reduced-thioredoxin + UDP => dUDP + H2O + Oxidized-thioredoxin in the cytoplasm. ribonucleoside diphosphate reductase UDP (EC 1.17.4.1), encoded by nrdZ and nrdF1.
- ATP + H + Sulfate => Adenosine-5-phosphosulfate + Diphosphate in the cytoplasm. sulfate adenylyltransferase (EC 2.7.7.4), encoded by cysD and Rv1286.
- Adenosine-5-phosphosulfate + ATP => ADP + H + 3-Phosphoadenylyl-sulfate in the cytoplasm. adenylyl sulfate kinase (EC 2.7.1.25), encoded by cysD and Rv1286.
- H2O + 2 H + Urea => CO2 + 2 Ammonium in the cytoplasm. urease (EC 3.5.1.5), encoded by ureA and ureB and ureC.

Subsystem: Purine Metabolism